all-trans-3,4-didehydro-13,14-dihydroretinol + A = all-trans-3,4-didehydroretinol + AH2
Rhea reaction RHEA:57736

Participants:
- all-trans-3,4-didehydro-13,14-dihydroretinol: CHEBI:142226; formula C20H30O, charge 0; SMILES CC1=C(/C=C/C(C)=C/C=C/C(C)CCO)C(C)(C)CC=C1
- A [hydrogen acceptor]: CHEBI:13193; formula R, charge 0; SMILES *
- all-trans-3,4-didehydroretinol: CHEBI:132246; formula C20H28O, charge 0; SMILES CC1=C(/C=C/C(C)=C/C=C/C(C)=C/CO)C(C)(C)CC=C1
- AH2 [hydrogen donor]: CHEBI:17499; formula H2R, charge 0; SMILES [H]*[H]
Reaction SMILES (left to right): CC1=C(/C=C/C(C)=C/C=C/C(C)CCO)C(C)(C)CC=C1.*>>CC1=C(/C=C/C(C)=C/C=C/C(C)=C/CO)C(C)(C)CC=C1.[H]*[H]
Status: approved, chemically balanced.

Literature: PMID:17253779
